A pathway curated in 76 organisms.

Sub-pathway: 4-amino-4-deoxy-alpha-L-arabinose undecaprenyl phosphate from UDP-4-deoxy-4-formamido-beta-L-arabinose and undecaprenyl phosphate
Step 1 of 2:
- Undecaprenyl-phosphate 4-deoxy-4-formamido-L-arabinose transferase (EC 2.4.2.53), 74 proteins: UDP-4-deoxy-4-formamido-beta-L-arabinose + di-trans,octa-cis-undecaprenyl phosphate = 4-deoxy-4-formamido-alpha-L-arabinopyranosyl di-trans,octa-cis-undecaprenyl phosphate + UDP
Step 2 of 2:
- Probable 4-deoxy-4-formamido-L-arabinose-phosphoundecaprenol deformylase ArnD (EC 3.5.1.n3), 72 proteins: 4-deoxy-4-formamido-alpha-L-arabinopyranosyl di-trans,octa-cis-undecaprenyl phosphate + H2O = 4-amino-4-deoxy-alpha-L-arabinopyranosyl di-trans,octa-cis-undecaprenyl phosphate + formate

Pathway: 4-amino-4-deoxy-alpha-L-arabinose undecaprenyl phosphate biosynthesis (glycolipid biosynthesis).
